Type: peptide

Targets:
- B1 receptor [Bdkrb1] (agonist, full agonist; pKi 6.3; mouse; PMID 8856107, 8302267)
- B1 receptor [BDKRB1] (agonist, full agonist; pKi 7.0-8.9; human; PMID 9111052, 10422787, 9313952)
- B1 receptor [Bdkrb1] (agonist, full agonist; pKi 6.5-6.6; rat; PMID 10422787)
- B2 receptor [Bdkrb2] (agonist, full agonist; pIC50 9.3; mouse; PMID 8302267)
- B2 receptor [BDKRB2] (agonist, full agonist; pIC50 9.3; human; PMID 8302267)

Ligand: kallidin